Reaction: (S)-1-pyrroline-5-carboxylate (MNXM1105060) + glycine (MNXM29) = glyoxylate (MNXM69) + L-ornithine (MNXM741175)
Not balanced or not checked.
Compounds:
- (S)-1-pyrroline-5-carboxylate (MNXM1105060; chebi:17388), C5H6NO2, charge -1, SMILES O=C([O-])[C@@H]1CCC=N1
- glycine (MNXM29; chebi:57305), C2H5NO2, charge 0, SMILES [NH3+]CC(=O)[O-]
- glyoxylate (MNXM69; chebi:36655), C2HO3, charge -1, SMILES O=CC(=O)[O-]
- L-ornithine (MNXM741175; chebi:46911), C5H13N2O2, charge 1, SMILES [NH3+]CCC[C@H]([NH3+])C(=O)[O-]

The same reaction in each source database:
- SABIO-RK: L-Ornithine + Glyoxylate = Glycine + 3,4-Dihydro-2H-Pyrrole-2-carboxylate

Names: ornithine aminotransferase
EC numbers: 2.6.1.13 (ornithine aminotransferase)
Source identifiers: SABIO-RK 11328
MetaNetX MNXR130418
